One subsystem of Larocque2014 - Clostridium metabolic network reconstruction (BioModels MODEL1407050000), a genome-scale metabolic model of Clostridioides difficile 630: 15 reactions.

1. tetrahydrofolate:NADP+ oxidoreductase, EC 1.5.1.3
   H+ + NADPH + 7,8-dihydrofolate monoglutamate -> tetrahydrofolate + NADP+  (cytosol)

2. Spontaneous tetrahydrofolate transformation
   formaldehyde + tetrahydrofolate -> H2O + 5,10-methylenetetrahydrofolate  (cytosol)

3. 5-methyltetrahydrofolate:NAD+ oxidoreductase, EC 1.5.1.20
   NADH + H+ + 5,10-methylenetetrahydrofolate -> NAD+ + 5-methyl-tetrahydrofolate  (cytosol)

4. 5-methyltetrahydrofolate:corrinoid Co-methyltransferase, EC 2.1.1.258
   H+ + 5-methyl-tetrahydrofolate + corrinoid Fe-S protein -> tetrahydrofolate + methylated corrinoid Fe-S protein  (cytosol)

5. CO-methylating acetyl-CoA synthase, EC 2.3.1.169
   coenzyme A + carbon monoxide + methylated corrinoid Fe-S protein -> acetyl-CoA + H+ + corrinoid Fe-S protein  (cytosol)

6. formate:tetrahydrofolate ligase (ADP-forming), EC 6.3.4.3
   ATP + tetrahydrofolate + formate <-> phosphate + ADP + 10-formyl-tetrahydrofolate  (cytosol)

7. 5,10-methenyltetrahydrofolate 5-hydrolase (decyclizing), EC 3.5.4.9
   H+ + 10-formyl-tetrahydrofolate <-> H2O + 5,10-methenyltetrahydrofolate  (cytosol)

8. 5,10-Methenyltetrahydrofolate aminomethyltransferase, EC 2.1.2.10
   H2O + 5,10-methenyltetrahydrofolate -> H+ + 5-formyl-tetrahydrofolate  (cytosol)

9. 5-formyltetrahydrofolate cyclo-ligase, EC 6.3.3.2
   ATP + H+ + 5-formyl-tetrahydrofolate -> phosphate + ADP + 5,10-methenyltetrahydrofolate  (cytosol)

10. 5,10-Methenyltetrahydrofolate:5'-phosphoribosylglycinamide formyltransferase, EC 2.1.2.2
   H2O + 5,10-methenyltetrahydrofolate + 5-phospho-ribosyl-glycineamide -> H+ + tetrahydrofolate + 5'-phosphoribosyl-N-formylglycineamide  (cytosol)

11. aminomethyltransferase (H-Gcv-protein), EC 2.1.2.10
   tetrahydrofolate + H-protein-S-(aminomethyldihydrolipoyl)lysine -> 5,10-methylenetetrahydrofolate + ammonia + H-Gcv-protein-(dihydrolipoyl)lysine  (cytosol)

12. methylenetetrahydrofolate reductase (ferredoxin), EC 1.5.7.1
   2 H+ + 5,10-methylenetetrahydrofolate + 2 reduced ferredoxin -> 2 oxidized ferredoxin + 5-methyl-tetrahydrofolate  (cytosol)

13. methylenetetrahydrofolate dehydrogenase (NAD+), EC 1.5.1.15
   NAD+ + 5,10-methylenetetrahydrofolate -> NADH + 5,10-methenyltetrahydrofolate  (cytosol)

14. methylenetetrahydrofolate dehydrogenase (NADP+), EC 1.5.1.5
   5,10-methylenetetrahydrofolate + NADP+ <-> NADPH + 5,10-methenyltetrahydrofolate  (cytosol)

15. 5-formiminotetrahydrofolate ammonia-lyase, EC 4.3.1.4
   H+ + 5-formiminotetrahydrofolate -> ammonia + 5,10-methenyltetrahydrofolate  (cytosol)

Subsystem: One carbon pool by folate